Pathway: D-ribose degradation
Organism: Vibrio cholerae serotype O1 (strain ATCC 39315 / El Tor Inaba N16961)

Class: Carbohydrate metabolism

Sub-pathway: D-ribose 5-phosphate from beta-D-ribopyranose
Step 1 of 2: D-ribose pyranase, gene rbsD (VC_A0127), UniProt Q9KN38, EC 5.4.99.62
  beta-D-ribopyranose = beta-D-ribofuranose [RHEA:25432]
  Location: Cytoplasm
  Function: Catalyzes the interconversion of beta-pyran and beta-furan forms of D-ribose.
  Evidence for the pathway: by sequence model
